MNXR170967: reaction in the MetaNetX namespace

Reaction: reduced [NADPH--hemoprotein reductase] + (+)-valencene + O2 = oxidized [NADPH--hemoprotein reductase] + alpha-nootkatol + H2O
Not balanced or not checked.
Compounds:
- reduced [NADPH--hemoprotein reductase] (MNXM1090405; rheaG:11964)
- (+)-valencene (MNXM3730; chebi:61700), C15H24, charge 0, SMILES C=C(C)[C@@H]1CCC2=CCC[C@@H](C)[C@]2(C)C1
- O2 (MNXM735438; chebi:15379), O2, charge 0, SMILES O=O
- oxidized [NADPH--hemoprotein reductase] (MNXM1090406; rheaG:11965)
- alpha-nootkatol (MNXM746655; chebi:142043), C15H24O, charge 0, SMILES C=C(C)[C@@H]1CCC2=C[C@H](O)C[C@@H](C)[C@]2(C)C1
- H2O (WATER; mnx:WATER), H2O, charge 0, SMILES [H]O[H]

The same reaction in each source database:
- Rhea 57664: (+)-valencene + reduced [NADPH--hemoprotein reductase] + O2 = alpha-nootkatol + oxidized [NADPH--hemoprotein reductase] + H2O + H(+)
